MNXR158099: Glucuronidated bile acid excretion (HCA-6G)

Reaction: Hyocholic acid-6glucuronide, HCA-6G [side 1] + H(+) [side 2] + ADP [side 2] + phosphate [side 2] = Hyocholic acid-6glucuronide, HCA-6G [side 2] + ATP [side 2] + H2O [side 2]
Mass and charge balanced. Transport between compartments.

The same reaction in each source database:
- BiGG HCA6Gte (Glucuronidated bile acid excretion (HCA-6G)): ADP C10H12N5O10P2 [cytosol] + H+ [cytosol] + Phosphate [cytosol] + Hyocholic acid-6glucuronide, HCA-6G [extracellular] = ATP C10H12N5O13P3 [cytosol] + H2O H2O [cytosol] + Hyocholic acid-6glucuronide, HCA-6G [cytosol]
